Organism: Homo sapiens

Regulation collected from pathway and interaction resources:
hsa-miR-373-3p targets the mRNA of [this gene product] [miRecords; PMID 15685193]
microRNAs without a cited paper, each targets the mRNA of [this gene product]: hsa-miR-1-3p [miR2Disease]
Binding partners, no direction known: DNAJC2 [HINT, HPRD, IntAct; PMID 33961781, 35271311, 16002468]

Intercellular roles and location: intracellular

Target: HSPA14
Identifier: Q0VDF9
Protein name: Heat shock 70 kDa protein 14